MNXR202173: reaction in the MetaNetX namespace

Reaction: 3-diphospho-1D-myo-inositol 1,2,4,5-tetrakisphosphate (MNXM1378596) + ADP (MNXM40333) = ATP (MNXM3) + 1D-myo-inositol 1,2,3,4,5-pentakisphosphate (MNXM733901)
Mass and charge balanced.
Compounds:
- 3-diphospho-1D-myo-inositol 1,2,4,5-tetrakisphosphate (MNXM1378596; chebi:194087), C6H7O24P6, charge -11, SMILES O=P([O-])([O-])O[C@@H]1[C@@H](OP(=O)([O-])OP(=O)([O-])[O-])[C@@H](OP(=O)([O-])[O-])[C@@H](OP(=O)([O-])[O-])[C@H](O)[C@H]1OP(=O)([O-])[O-]
- ADP (MNXM40333; chebi:456216), C10H12N5O10P2, charge -3, SMILES NC1=NC=NC2=C1N=CN2[C@@H]1O[C@H](COP(=O)([O-])OP(=O)([O-])[O-])[C@@H](O)[C@H]1O
- ATP (MNXM3; chebi:30616), C10H12N5O13P3, charge -4, SMILES NC1=NC=NC2=C1N=CN2[C@@H]1O[C@H](COP(=O)([O-])OP(=O)([O-])OP(=O)([O-])[O-])[C@@H](O)[C@H]1O
- 1D-myo-inositol 1,2,3,4,5-pentakisphosphate (MNXM733901; chebi:177294), C6H7O21P5, charge -10, SMILES O=P([O-])([O-])O[C@@H]1[C@@H](OP(=O)([O-])[O-])[C@H](OP(=O)([O-])[O-])[C@@H](O)[C@H](OP(=O)([O-])[O-])[C@@H]1OP(=O)([O-])[O-]

The same reaction in each source database:
- Rhea 74847: 1D-myo-inositol 1,2,3,4,5-pentakisphosphate + ATP = 3-diphospho-1D-myo-inositol 1,2,4,5-tetrakisphosphate + ADP
